MNXR176358: RXN-12280.c

Reaction: an exposed unphosphorylated, (alpha-1,6)-branched malto-oligosaccharide tail on amylopectin (MNXM10831) + H2O (WATER) = Amylopectin (MNXM733405) + a linear malto-oligosaccharide (MNXM8843)
Not balanced or not checked.
EC numbers: 3.2.1.68 (isoamylase)

The same reaction in each source database:
- ModelSEED rxn22743 (RXN-12280.c): H2O + Branched-Unphos-Amylopectin-Tails = Amylopectin + Linear-Malto-Oligosaccharides
- ModelSEED rxn22744 (RXN-12280.d): H2O + Branched-Unphos-Amylopectin-Tails = Amylopectin + Linear-Malto-Oligosaccharides
